Category: Class-3
Organism: Homo sapiens
Source: UniProt family, subfamily

Members (4):
- POU3F1, POU3F2, POU3F3, POU3F4